MNXR114978: retinol saturase

Reaction: all-trans-retinol (MNXM1363773) + a reduced two electron carrier (MNXM36) = all-trans-13,14-dihydroretinol (MNXM4441) + Acceptor (MNXM8975)
Not balanced or not checked.
Compounds:
- all-trans-retinol (MNXM1363773; chebi:17336), C20H30O, charge 0, SMILES CC1=C(/C=C/C(C)=C/C=C/C(C)=C/CO)C(C)(C)CCC1
- a reduced two electron carrier (MNXM36; metacycM:Donor-H2), H4*, charge 0, SMILES [H][*]([H])([H])[H]
- all-trans-13,14-dihydroretinol (MNXM4441; chebi:52075), C20H32O, charge 0, SMILES CC1=C(/C=C/C(C)=C/C=C/C(C)CCO)C(C)(C)CCC1
- Acceptor (MNXM8975; keggC:C00028)
EC numbers: 1.3.99.23 (all-trans-retinol 13,14-reductase)

The same reaction in each source database:
- MetaCyc 1.3.99.23-RXN: all-trans-13,14-dihydroretinol + an oxidized electron carrier <= all-trans-retinol + a reduced two electron carrier
- ModelSEED rxn17236 (retinol saturase; (13,14)-all-trans-retinol saturase; 1.3.99.23-RXN.c; RetSat; all-trans-13,14-dihydroretinol:acceptor 13,14-oxidoreductase; all-trans-retinol 13,14-reductase; all-trans-retinol:all-trans-13,14-dihydroretinol saturase): 13,14-Dihydroretinol + Acceptor = Retinol + Donor-H2
- ModelSEED rxn17237 (retinol saturase; (13,14)-all-trans-retinol saturase; 1.3.99.23-RXN.r; RetSat; all-trans-13,14-dihydroretinol:acceptor 13,14-oxidoreductase; all-trans-retinol 13,14-reductase; all-trans-retinol:all-trans-13,14-dihydroretinol saturase): 13,14-Dihydroretinol + Acceptor = Retinol + Donor-H2
